Compound: Peptidylproline (omega=0)
KEGG compound C03633

Properties
  Formula: C6H8N2O2R2

Reactions
  Peptidylproline (omega=180) <=> Peptidylproline (omega=0) (R04273, EC 5.2.1.8)

Comment
  Generic compound in reaction hierarchy

Cross-references
  PubChem: 6416
  ChEBI: 17392
